ferulate and sinapate biosynthesis in Acinetobacter baylyi ADP1
Subsystem of OptFlux repository model iAbaylyiV4, a genome-scale metabolic model of Acinetobacter baylyi ADP1. It holds 1 reaction and 1 gene.
The model file names no subsystems; reactions are grouped by the subsystem or pathway that their identifiers have in BiGG, VMH, KEGG or MetaCyc, so a group may be only a fragment of its pathway.

reaction | equation | compartment | EC | gene rule | PMID
RXN-1241: coniferyl-aldehyde dehydrogenase | coniferyl aldehyde + nad + h2o <=> nadh + ferulate | cytosol | - | ACIAD_RS02285 | -